Pathway: CDP-diacylglycerol biosynthesis
Organism: Escherichia coli O157:H7

Class: Phospholipid metabolism

Sub-pathway: CDP-diacylglycerol from sn-glycerol 3-phosphate
Step 1 of 3: Glycerol-3-phosphate acyltransferase, gene plsB (Z5640), UniProt P58130, EC 2.3.1.15
  sn-glycerol 3-phosphate + an acyl-CoA = a 1-acyl-sn-glycero-3-phosphate + CoA [RHEA:15325]
  Location: Cell inner membrane; Peripheral membrane protein; Cytoplasmic side
Step 3 of 3: Phosphatidate cytidylyltransferase, gene cdsA (Z0186), UniProt P0ABG2, EC 2.7.7.41
  a 1,2-diacyl-sn-glycero-3-phosphate + CTP + H(+) => a CDP-1,2-diacyl-sn-glycerol + diphosphate [RHEA:16229]
  Location: Cell inner membrane; Multi-pass membrane protein
  Function: Transferase that catalyzes the synthesis of a CDP-diacylglycerol (CDP-DAG), the activated form of a phosphatidate. It is essential for phospholipid biosynthesis.
  Evidence for the pathway: by similarity
